D-alanine biosynthesis in Shigella boydii

Class: Amino-acid biosynthesis

Sub-pathway: D-alanine from L-alanine
Step 1 of 1: Alanine racemase, biosynthetic, gene alr, UniProt P0A6B6, EC 5.1.1.1
  L-alanine = D-alanine [RHEA:20249]
  Cofactors: pyridoxal 5'-phosphate
  Function: Catalyzes the interconversion of L-alanine and D-alanine.
